Reaction: diphosphate + (+)-gamma-amorphene = (2E,6E)-farnesyl diphosphate
Mass and charge balanced.
Compounds:
- diphosphate (MNXM11; chebi:33019), HO7P2, charge -3, SMILES [H]OP(=O)([O-])OP(=O)([O-])[O-]
- (+)-gamma-amorphene (MNXM13433; metacycM:CPD-8790), C15H24, charge 0, SMILES C=C1CC[C@@H](C(C)C)[C@H]2C=C(C)CC[C@@H]12
- (2E,6E)-farnesyl diphosphate (MNXM1363833; chebi:175763), C15H25O7P2, charge -3, SMILES CC(C)=CCC/C(C)=C/CC/C(C)=C/COP(=O)([O-])OP(=O)([O-])[O-]

The same reaction in each source database:
- MetaCyc: (2E,6E)-farnesyl diphosphate => (+)-gamma-amorphene + diphosphate
- ModelSEED: Farnesyldiphosphate = PPi + H+ + (+)-gamma-amorphene

Names: RXN-8591.c
EC numbers: 4.2.3; 4.2.3.-
Source identifiers: MetaCyc RXN-8591, ModelSEED rxn25018
MetaNetX MNXR122388
